Caption: Potential antibacterial targets were identified with mergem in Fluxer by comparing GEMs of three gram-negative pathogens, including Acinetobacter baumanii, Klebsiella pneumoniae and Pseudomonas aeruginosa. The resulting common pathways included shikimate and riboflavin (insets), which hence are good candidates as antimicrobial targets
Paper: mergem: merging, comparing, and translating genome-scale metabolic models using universal identifiers. Archana Hari, et al. NAR Genom Bioinform. 2024 Mar;6(1). PMC10836943, F11
Pathway figure: Antibacterial targets were identified with mergem in Fluxer by comparing GEMs of three gram-negative pathogens, including Acinetobacter baumanii, Klebsiella pneumoniae and Pseudomonas aeruginosa
